Transport systems of one family in the Transporter Classification Database (Putative transport proteins).

Uncharacterized protein of 767 aas and 7 TMSs. It contains a partial DUF87 (P-loop NTP binding region) and a C-terminal DUF853 domain, also concerned with ATPase function.
Example: UP of Candidatus Wolfebacteria bacterium
Protein: KKU36200 - KKU36200.1 hypothetical protein UX49_C0021G0024 - Candidatus Wolfebacteria bacterium GW2011_GWC2_46_275 - 7 TMS

Uncharacterized ATPase protein of 661 aas with a 6 N-terminal TMS domain.
Example: UP of Ochrovirga pacifica
Protein: WP_010136507.1 - DUF87 domain-containing protein - Ochrovirga pacifica - 5 TMS

Uncharacterized protein of 676 aas and 6 (and possibly 7 or 8) TMSs.
Example: UP of Sinorhizobium medicae (Ensifer medicae)
Protein: WP_101799274.1 - hypothetical protein - Sinorhizobium medicae - 7 TMS

Uncharacterized protein of 593 aas and 3 or 4 N-terminal TMSs.
Example: UP of Cellulomonas flavigena
Protein: WP_081449648.1 - DUF87 domain-containing protein - Cellulomonas flavigena - 3 TMS

Together, these records describe The Uncharacterized Bacterial Protein-6 (UBP6) Family (TC 9.B.254).